Network pharmacology and in vitro experiments to investigate the anti-gastric cancer effects of paeoniflorin through the RAS/MAPK signaling pathway
Network pharmacology and in vitro experiments to investigate the anti-gastric cancer effects of paeoniflorin through the RAS/MAPK signaling pathway. Yating Yang, et al. Discov Oncol. 2024 Dec;15(NA). PMC11568095, F10

The schematic diagram of paeoniflorin in the treatment of gastric cancer by regulating RAS/MAPK signaling pathway

Candidate Homo sapiens genes, from OCR of the figure and alias matching: IGF1, GRB2, SOS1, MMP9, MMP2
